3-O-[beta-D-GlcA-(1->3)-beta-D-Xyl-(1->4)-Rib-ol-P-Rib-ol-P-3-beta-D-GalNAc-(1->3)-beta-D-GlcNAc-(1->4)-(O-6-P-alpha-D-Man)]-Thr-[protein] (cpd43193) in ModelSEED biochemistry

Formed in:
- UDPglucuronate + 3-O-[beta-D-Xyl-(1->4)-Rib-ol-P-Rib-ol-P-3-beta-D-GalNAc-(1->3)-beta-D-GlcNAc-(1->4)-(O-6-P-alpha-D-Man)]-Thr-[protein] <=> UDP + H+ + 3-O-[beta-D-GlcA-(1->3)-beta-D-Xyl-(1->4)-Rib-ol-P-Rib-ol-P-3-beta-D-GalNAc-(1->3)-beta-D-GlcNAc-(1->4)-(O-6-P-alpha-D-Man)]-Thr-[protein] (rxn52359)
Consumed in:
- UDP-xylose + 3-O-[beta-D-GlcA-(1->3)-beta-D-Xyl-(1->4)-Rib-ol-P-Rib-ol-P-3-beta-D-GalNAc-(1->3)-beta-D-GlcNAc-(1->4)-(O-6-P-alpha-D-Man)]-Thr-[protein] <=> UDP + H+ + 3-O-[alpha-D-Xyl-(1->3)-beta-D-GlcA-(1->4)-beta-D-Xyl-(1->4)-Rib-ol-P-Rib-ol-P-3-beta-D-GalNAc-(1->3)-beta-D-GlcNAc-(1->4)-(O-6-P-alpha-D-Man)]-Thr-[protein] (rxn54276)